# STK39
Type: protein
Organism: Homo sapiens
Identifier: Q9UEW8
Protein name: STE20/SPS1-related proline-alanine-rich protein kinase

Curated causal relations that act on it:
1. PRKCQ (Protein kinase C theta type) up-regulates the activity of STK39 by phosphorylation at Ser323 (LCLQKDPsKRPTAAE), Ser309 (MMKKYGKsFRKLLSL).
  Evidence (PMID 14988727; in vitro): Recombinant SPAK was phosphorylated on Ser-311 in its kinase domain by PKCtheta, but not by PKCalpha. This synergistic activity, as well as the receptor-induced SPAK activation, required the PKCtheta-interacting region of SPAK, and Ser-311 mutation greatly reduced these activities of SPAK.
2. WNK1 (Serine/threonine-protein kinase WNK1) up-regulates STK39 by phosphorylation at Thr231 (TRNKVRKtFVGTPCW), Ser371 (VRRVPGSsGHLHKTE).
  Evidence (PMID 16083423; Homo sapiens, HEK-293 cell, kidney): Phosphorylation by WNK1 or WNK4 markedly increased SPAK and OSR1 activity. Phosphopeptide mapping studies demonstrated that WNK1 phosphorylated kinase-inactive SPAK and OSR1 at an equivalent residue located within the T-loop of the catalytic domain (Thr233 in SPAK, Thr185 in OSR1) and a serine residue located within a C-terminal non-catalytic region (Ser373 in SPAK, Ser325 in OSR1)
  Evidence (PMID 17190791; Homo sapiens): Activation of wnk1 coincides with the phosphorylation and activation of two wnk1 substrates, namely, the protein kinases ste20/sps1-related proline alanine-rich kinase (spak) and oxidative stress response kinase-1 (osr1).
  Evidence (PMID 18270262; Homo sapiens, HEK-293 cell, kidney): Activation of wnk1 coincides with the phosphorylation and activation of two wnk1 substrates, namely, the protein kinases ste20/sps1-related proline alanine-rich kinase (spak) and oxidative stress response kinase-1 (osr1).
3. WNK4 (Serine/threonine-protein kinase WNK4) up-regulates the activity of STK39 by phosphorylation at Ser371 (VRRVPGSsGHLHKTE), Thr231 (TRNKVRKtFVGTPCW).
  Evidence (PMID 16990453): Vitari et al. (76) and Moriguchi et al. (52) demonstrated that WNK4 bound and phosphorylated PASK at Thr-233 and Ser-373 in mammalian cells.  this phosphorylation event activates PASK, which in turn phosphorylates and activates NKCC1
4. AATK (Serine/threonine-protein kinase LMTK1) down-regulates STK39 (indirect).
  Evidence (PMID 17267545; Homo sapiens): Taken together, our data are consistent with aatyk1 indirectly inhibiting the spak/wnk4 activation of the cotransporter by scaffolding an inhibitory phosphatase in proximity to a stimulatory kinase.